Reaction: (2E)-geranyl diphosphate (MNXM100) + H2O (WATER) = (R)-linalool (MNXM1106989) + diphosphate (MNXM11)
Mass and charge balanced.

The same reaction in each source database:
- KEGG: Geranyl diphosphate + H2O <=> (-)-Linalool + Diphosphate
- MetaCyc: geranyl diphosphate + H2O => (3R)-linalool + diphosphate
- Rhea: (2E)-geranyl diphosphate + H2O = (R)-linalool + diphosphate
- SABIO-RK: H2O + Geranyl diphosphate = Diphosphate + (-)-Linalool
- ModelSEED: H2O + Geranyldiphosphate = PPi + H+ + (-)-Linalool

Names: geranyl-diphosphate diphosphate-lyase [(3R)-linalool-forming]; R-linalool synthase
EC numbers: 4.2.3.26 (R-linalool synthase)
Source identifiers: KEGG R07632, MetaCyc 4.2.3.26-RXN, Rhea 15809, SABIO-RK 15499, ModelSEED rxn39845
MetaNetX MNXR191298
